Caption: Schematic representation of the mechanism of sunitinib-induced cardiac side effects: (A) Sunitinib upregulates glycolysis and downregulates oxidative metabolism in cardiac mitochondria. (B) Sunitinib induces resistance to insulin stimulation of cardiac glucose uptake. The metabolic switch is an immediate early response to sunitinib while insulin resistance either appears later or is masked by the metabolic switch during the early stages of sunitinib treatment. Both mechanisms depend on signaling by the endothelin pathway, and lead to myocardial fibrosis and impaired cardiac function, and are reversed by the endothelin receptors antagonist macitentan. Red indicates upregulated proteins and pathways, blue indicates downregulated protein and pathways. ATP: Adenosine triphosphate; ET-1: endothelin 1; ETA: endothelin receptor type A; FA: fatty acid; GLUT: glucose transporter protein; O2: oxygen; OXPHOS: oxidative phosphorylation; TCA: tricarboxylic acid.
Paper: Cardiac Metabolic Deregulation Induced by the Tyrosine Kinase Receptor Inhibitor Sunitinib is rescued by Endothelin Receptor Antagonism. Joevin Sourdon, et al. Theranostics. 2017;7(11):2757-2774. PMC5562214, F8
Pathway figure: Schematic representation of the mechanism of sunitinib-induced cardiac side effects: (A) Sunitinib upregulates glycolysis and downregulates oxidative metabolism in cardiac mitochondria
